Putrescine aminotransferase (patA, b3073, UniProt P42588); also called Putrescine--2-oxoglutaric acid transaminase, PAT, PATase

Organism: Escherichia coli K-12 MG1655
EC: 2.6.1.82, 2.6.1.29
General function: Involved in transaminase activity
Specific function: Catalyzes the aminotransferase reaction from putrescine to 2-oxoglutarate, leading to glutamate and 4-aminobutanal, which spontaneously cyclizes to form 1-pyrroline. Is also able to transaminate cadaverine and, in lower extent, spermidine, but not ornithine. Alpha-ketobutyrate and pyruvate can also act as amino acceptors, although much less efficiently

Pathways
Arginine and proline metabolism (ec00330)

Reactions
Putrescine + Oxoglutaric acid <=> L-Glutamic acid + 1-Pyrroline + Water + L-Glutamate
an aliphatic α,ω-diamine + Oxoglutaric acid <=> an aliphatic ω-aminoaldehyde + L-Glutamate

Metabolites
1-Pyrroline; 4-Aminobutyraldehyde; alpha-Ketoglutarate; Ethylenediamine; L-Glutamate; Oxoglutaric acid; Putrescine; Water

Gene Ontology
Function: binding; butane-1,4-diamine:2-oxoglutarate aminotransferase activity; catalytic activity; cofactor binding; pyridoxal phosphate binding; transaminase activity; transferase activity; transferase activity, transferring nitrogenous groups
Process: cellular amino acid and derivative metabolic process; cellular amino acid derivative metabolic process; cellular biogenic amine metabolic process; cellular metabolic process; metabolic process; polyamine catabolic process; polyamine metabolic process; putrescine catabolic process

References
PMID 9278503, PMID 16738553, PMID 12617754